Reaction: 11beta,17alpha-dihydroxypregn-4-ene-3,20,21-trione + H(+) + NADPH = NADP(+) + cortisol
Mass and charge balanced.
Compounds:
- 11beta,17alpha-dihydroxypregn-4-ene-3,20,21-trione (MNXM146861; chebi:78595), C21H28O5, charge 0, SMILES C[C@]12CCC(=O)C=C1CC[C@@H]1[C@@H]2[C@@H](O)C[C@@]2(C)[C@H]1CC[C@]2(O)C(=O)C=O
- H(+) (MNXM1; mnx:PROTON), H, charge 1, SMILES [H+]
- NADPH (MNXM738702; chebi:57783), C21H26N7O17P3, charge -4, SMILES NC(=O)C1=CN([C@@H]2O[C@H](COP(=O)([O-])OP(=O)([O-])OC[C@H]3O[C@@H](N4C=NC5=C4N=CN=C5N)[C@H](OP(=O)([O-])[O-])[C@@H]3O)[C@@H](O)[C@H]2O)C=CC1
- NADP(+) (MNXM5; chebi:58349), C21H25N7O17P3, charge -3, SMILES NC(=O)C1=CC=C[N+]([C@@H]2O[C@H](COP(=O)([O-])OP(=O)([O-])OC[C@H]3O[C@@H](N4C=NC5=C4N=CN=C5N)[C@H](OP(=O)([O-])[O-])[C@@H]3O)[C@@H](O)[C@H]2O)=C1
- cortisol (MNXM730404; chebi:17650), C21H30O5, charge 0, SMILES C[C@]12CCC(=O)C=C1CC[C@@H]1[C@@H]2[C@@H](O)C[C@@]2(C)[C@H]1CC[C@]2(O)C(=O)CO

The same reaction in each source database:
- SABIO-RK: H+ + NADPH + 21-Dehydrocortisol = NADP+ + Cortisol

Names: 21-hydroxysteroid dehydrogenase (NADP(+)); 17beta-estradiol 17-dehydrogenase
EC numbers: 1.1.1.151 (21-hydroxysteroid dehydrogenase (NADP(+))); 1.1.1.62 (17beta-estradiol 17-dehydrogenase)
Source identifiers: SABIO-RK 11543
MetaNetX MNXR130584
